Candidate Homo sapiens genes, from OCR of the figure and alias matching: MGP, NFATC1, ICAM1, VEGFA

Caption: Figure.
Paper: MGP Promotes Colon Cancer Proliferation by Activating the NF-κB Pathway through Upregulation of the Calcium Signaling Pathway. Xueqing Li, et al. Mol Ther Oncolytics. 2020 Jun 26;17:371-383. PMC7210384, GA1
Pathway figure: MGP Promotes Colon Cancer Proliferation by Activating the NFKB Pathway through Upregulation of the Calcium Signaling Pathway
